Norepinephrine
Danio rerio, Comparative Toxicogenomics Database, MeSH D009638

Effects on cell and tissue processes:
- [Acrylamide results in increased neurotransmitter metabolic process] which results in decreased abundance of Norepinephrine, in Brain (PMID 29784925)
- [Aluminum Chloride results in increased neurotransmitter metabolic process] which results in decreased abundance of Norepinephrine, in Brain (PMID 35843305)
- [Glyphosate affects neurotransmitter metabolic process] which affects the abundance of Norepinephrine, in Telencephalon (PMID 33220538)
- [Glyphosate affects neurotransmitter metabolic process] which results in decreased abundance of Norepinephrine, in Optic Lobe, Nonmammalian (PMID 33220538)
- [Glyphosate affects neurotransmitter metabolic process] which results in decreased abundance of Norepinephrine, in Cerebellum (PMID 33220538)
- [N-(1,3-dimethylbutyl)-N'-phenyl-p-phenylenediamine quinone affects neurotransmitter metabolic process] which results in increased abundance of Norepinephrine (PMID 37406704)
- [Acetic Acid affects norepinephrine metabolic process] which results in increased abundance of Norepinephrine, in Brain (PMID 37683694)
- [Rotenone affects norepinephrine metabolic process] which results in decreased abundance of Norepinephrine, in Brain (PMID 37683694)
- Rotenone inhibits the reaction [[Acetic Acid affects norepinephrine metabolic process] which results in increased abundance of Norepinephrine], in Brain (PMID 37683694)
- [thifluzamide affects norepinephrine metabolic process] which results in increased abundance of Norepinephrine, in Embryo, Nonmammalian (PMID 34635929)
